iIS312_Amastigote: *Glycerophospholipid metabolism
Organism: Trypanosoma cruzi Dm28c
23 reactions and 20 genes.

reaction | equation | compartment | EC | gene rule | PMID
Glycerate kinase | ATP C10H12N5O13P3 + (R)-Glycerate <-> 3-Phospho-D-glycerate + ADP C10H12N5O10P2 + H+ | cytosol | 2.7.1.31 | TCDM_06036 | -
Diacylglycerol kinase (L. major) | 0.01 1 2 Diacylglycerol L major + ATP C10H12N5O13P3 -> ADP C10H12N5O10P2 + H+ + 0.01 Phosphatidate | mitochondria | - | TCDM_03858 or TCDM_06500 | -
Phosphatidate cytidylyltransferase (L. major) | CTP + H+ + 0.01 Phosphatidate -> 0.01 CDP diacylglycerol L major + Diphosphate | mitochondria | - | TCDM_05799 or TCDM_11087 | -
Cardiolipin synthase (L. major), mitochondrial | 0.01 CDP diacylglycerol L major + 0.01 Phosphatidylglycerol L major -> 0.01 Cardiolipin L major + CMP + H+ | mitochondria | - | TCDM_04741 | -
CDPdiacylglycerol:sn-glycerol-3-phosphate 3-phosphatidyltransferase | 0.01 CDP diacylglycerol L major + Glycerol 3-phosphate -> CMP + H+ + 0.01 Phosphatidylglycerophosphate L major | mitochondria | - | TCDM_07999 | -
Phosphatidylglycerol phosphate phosphatase A (L. major), mitochondrial | H2O + 0.01 Phosphatidylglycerophosphate L major -> 0.01 Phosphatidylglycerol L major + Phosphate | mitochondria | - | - | -
Ethanolamine-phosphate cytidylyltransferase | CTP + Ethanolamine phosphate + H+ -> CDPethanolamine + Diphosphate | mitochondria | - | TCDM_04398 | -
Ethanolaminephosphotransferase (L. major) | 0.01 1 2 Diacylglycerol L major + CDPethanolamine -> CMP + H+ + 0.01 Phosphatidylethanolamine | mitochondria | - | TCDM_03477 | -
Glycerol-3-phosphate acyltransferase (L. major) | 0.08 Alpha Linoyl CoA n C1839 12 15CoA + 0.08 Gamma Linoyl CoA n C1836 9 12CoA + Glycerol 3-phosphate + 0.29 Linoleoyl CoA n C1829 12CoA + 0.33 Oleoyl CoA n C1819CoA + 0.09 Palmitoyl-CoA (n-C16:0CoA) + 0.1 Stearyl CoA n C180CoA + 0.03 Tetradecanoyl-CoA (n-C14:0CoA) -> 0.01 1 Acyl sn glycerol 3 phosphate L major + CoA | mitochondria | - | TCDM_09951 | -
1-acylglycerol-3-phosphate O-acyltransferase (L. major) | 0.01 1 Acyl sn glycerol 3 phosphate L major + 0.08 Alpha Linoyl CoA n C1839 12 15CoA + 0.08 Gamma Linoyl CoA n C1836 9 12CoA + 0.29 Linoleoyl CoA n C1829 12CoA + 0.33 Oleoyl CoA n C1819CoA + 0.09 Palmitoyl-CoA (n-C16:0CoA) + 0.1 Stearyl CoA n C180CoA + 0.03 Tetradecanoyl-CoA (n-C14:0CoA) -> CoA + 0.01 Phosphatidate | mitochondria | - | TCDM_10920 | -
Glycerol-3-phosphate acyltransferase (L. major) | 0.08 Alpha Linoyl CoA n C1839 12 15CoA + 0.08 Gamma Linoyl CoA n C1836 9 12CoA + Glycerol 3-phosphate + 0.29 Linoleoyl CoA n C1829 12CoA + 0.33 Oleoyl CoA n C1819CoA + 0.09 Palmitoyl-CoA (n-C16:0CoA) + 0.1 Stearyl CoA n C180CoA + 0.03 Tetradecanoyl-CoA (n-C14:0CoA) -> 0.01 1 Acyl sn glycerol 3 phosphate L major + CoA | cytosol | - | TCDM_09951 | -
1-acylglycerol-3-phosphate O-acyltransferase (L. major) | 0.01 1 Acyl sn glycerol 3 phosphate L major + 0.08 Alpha Linoyl CoA n C1839 12 15CoA + 0.08 Gamma Linoyl CoA n C1836 9 12CoA + 0.29 Linoleoyl CoA n C1829 12CoA + 0.33 Oleoyl CoA n C1819CoA + 0.09 Palmitoyl-CoA (n-C16:0CoA) + 0.1 Stearyl CoA n C180CoA + 0.03 Tetradecanoyl-CoA (n-C14:0CoA) -> CoA + 0.01 Phosphatidate | cytosol | - | TCDM_10920 | -
Phosphatidate cytidylyltransferase (L. major) | CTP + H+ + 0.01 Phosphatidate -> 0.01 CDP diacylglycerol L major + Diphosphate | cytosol | - | TCDM_05799 or TCDM_11087 | -
Ethanolamine kinase | ATP C10H12N5O13P3 + Ethanolamine -> ADP C10H12N5O10P2 + Ethanolamine phosphate + H+ | cytosol | - | TCDM_08425 | -
Ethanolamine-phosphate cytidylyltransferase | CTP + Ethanolamine phosphate + H+ -> CDPethanolamine + Diphosphate | cytosol | - | TCDM_04398 | -
Ethanolaminephosphotransferase (L. major) | 0.01 1 2 Diacylglycerol L major + CDPethanolamine -> CMP + H+ + 0.01 Phosphatidylethanolamine | cytosol | - | TCDM_03477 | -
Phosphatidylserine decarboxylase (L. major) | H+ + 0.01 Phosphatidylserine L major -> CO2 + 0.01 Phosphatidylethanolamine | mitochondria | - | TCDM_00004 or TCDM_00016 | -
Acyl-CoA:glycerone-phosphate O-acyltransferase | 0.08 Alpha Linoyl CoA n C1839 12 15CoA + Dihydroxyacetone phosphate + 0.08 Gamma Linoyl CoA n C1836 9 12CoA + 0.29 Linoleoyl CoA n C1829 12CoA + 0.33 Oleoyl CoA n C1819CoA + 0.09 Palmitoyl-CoA (n-C16:0CoA) + 0.1 Stearyl CoA n C180CoA + 0.03 Tetradecanoyl-CoA (n-C14:0CoA) -> 0.01 Glycerone phosphate L major + CoA | peroxisome/glyoxysome | - | TCDM_03538 | -
Choline kinase | ATP C10H12N5O13P3 + Choline -> ADP C10H12N5O10P2 + Choline phosphate + H+ | cytosol | 2.7.1.32 | TCDM_04514 | -
Phospholipid:1,2-diacyl-sn-glycerol O-acyltransferase | 0.01 1 2 Diacylglycerol L major + 0.08 Alpha Linoyl CoA n C1839 12 15CoA + 0.08 Gamma Linoyl CoA n C1836 9 12CoA + 0.29 Linoleoyl CoA n C1829 12CoA + 0.33 Oleoyl CoA n C1819CoA + 0.09 Palmitoyl-CoA (n-C16:0CoA) + 0.1 Stearyl CoA n C180CoA + 0.03 Tetradecanoyl-CoA (n-C14:0CoA) -> CoA + 0.01 Triglyceride L major | cytosol | - | TCDM_05768 | -
Lipase | H2O + 0.01 Triglyceride L major -> 0.01 1 2 Diacylglycerol L major + 0.08 Alpha linolenic acid 183 + 0.08 Gamma linolenic acid 183 + H+ + 0.09 Hexadecanoate (n-C16:0) + 0.1 Octadecanoate (n-C18:0) + 0.33 Octadecenoate (n-C18:1) + 0.29 Octadecadienoate n C182 + 0.03 Tetradecanoate (n-C14:0) | cytosol | - | TCDM_04300 or TCDM_10538 | -
Lipase | 0.01 1 2 Diacylglycerol L major + H2O -> 0.08 Alpha linolenic acid 183 + 0.08 Gamma linolenic acid 183 + H+ + 0.09 Hexadecanoate (n-C16:0) + 0.01 Monoacylglycerol L major + 0.1 Octadecanoate (n-C18:0) + 0.33 Octadecenoate (n-C18:1) + 0.29 Octadecadienoate n C182 + 0.03 Tetradecanoate (n-C14:0) | cytosol | - | TCDM_04300 or TCDM_10538 | -
Glycerol-ester acylhydrolase (monoacylglycerol lipase) | H2O + 0.01 Monoacylglycerol L major -> 0.08 Alpha linolenic acid 183 + 0.08 Gamma linolenic acid 183 + Glycerol + H+ + 0.09 Hexadecanoate (n-C16:0) + 0.1 Octadecanoate (n-C18:0) + 0.33 Octadecenoate (n-C18:1) + 0.29 Octadecadienoate n C182 + 0.03 Tetradecanoate (n-C14:0) | cytosol | - | TCDM_04835 | -

Genes: TCDM_04741, TCDM_05768, TCDM_04835, TCDM_04300, TCDM_10538, TCDM_06036, TCDM_03858, TCDM_06500, TCDM_04398, TCDM_09951, TCDM_08425, TCDM_00004, TCDM_00016, TCDM_10920, TCDM_03538, TCDM_05799, TCDM_11087, TCDM_04514, TCDM_07999, TCDM_03477